Potassium channel subfamily K member 1 (gene KCNK1, UniProt Q0P5A0, BMDBP02659)

Organism: Bos taurus
Type: enzyme
General function: Involved in potassium channel activity
Specific function: Ion channel that contributes to passive transmembrane potassium transport and to the regulation of the resting membrane potential in brain astrocytes, but also in kidney and in other tissues. Forms dimeric channels through which potassium ions pass in accordance with their electrochemical gradient. The channel is selective for K(+) ions at physiological potassium concentrations and at neutral pH, but becomes permeable to Na(+) at subphysiological K(+) levels and upon acidification of the extracellular medium. The homodimer has very low potassium channel activity, when expressed in heterologous systems, and can function as weakly inward rectifying potassium channel (By similarity). Channel activity is modulated by activation of serotonin receptors (By similarity). Heterodimeric channels containing KCNK1 and KCNK2 have much higher activity, and may represent the predominant form in astrocytes (By similarity). Heterodimeric channels containing KCNK1 and KCNK3 or KCNK9 have much higher activity. Heterodimeric channels formed by KCNK1 and KCNK9 may contribute to halothane-sensitive currents (By similarity). Mediates outward rectifying potassium currents in dentate gyrus granule cells and contributes to the regulation of their resting membrane potential (By similarity). Contributes to the regulation of action potential firing in dentate gyrus granule cells and down-regulates their intrinsic excitability (By similarity). In astrocytes, the heterodimer formed by KCNK1 and KCNK2 is required for rapid glutamate release in response to activation of G-protein coupled receptors, such as F2R and CNR1 (By similarity). Required for normal ion and water transport in the kidney (By similarity). Contributes to the regulation of the resting membrane potential of pancreatic beta cells (By similarity). The low channel activity of homodimeric KCNK1 may be due to sumoylation. The low channel activity may be due to rapid internalization from the cell membrane and retention in recycling endosomes (By similarity).

Pathways:
Muscle/Heart Contraction (SMP0119378)

Associated metabolites:
Potassium